Automatic matches of the figure's words to Homo sapiens gene names (unchecked): CXCL8, HCST, LAT, NFKB1, CXCL3, SYK, CRK, CXCL14, PTPN6, CXCL2, INPP5D, CXCL12, VAV2, PTPN11, CXCL9, VAV1, CXCL11, PF4, CXCL5, CXCL10, ABL1, CXCL1, ACTC1, VAV3, CXCL6, ACTA1, CXCL13, PPBP, ACTB, ACTG2, ACTA2, ACTG1

Caption: Upon engagement of a ligand by the inhibitory receptor, the tyrosine residue of inhibitory motif ITIM is phosphorylated so as to recruit the lipid phosphatase SHIP or the tyrosine phosphatase SHP-1 or SHP-2. These dephosphorylate Vav of the activation pathway and block the subsequent signaling for activation. Alternatively, phosphorylation of the adaptor protein Crk by Abl1 disrupts the activation complex. Cbl may also inhibit phosphorylation of Vav leading to a blockade of the activation pathways. The ITAM-containing residues are phosphorylated by the Src family protein tyrosine kinases to bind Syk and ZAP tyrosine kinases. At this point, intracellular signaling molecules such as PLC-γ and the nucleotide exchange factors of the Vav family are recruited by NK cells depending on their stage of maturation. A cascade of reactions follows which induces degranulation using Ca2+ ions, NF-κB for transcription of cytokine and chemokine genes or LAT-mediated actin reorganization and degranulation. The recruitment of Grb to the DAP10 signaling motif triggers the downstream phosphorylation of Vav1, ultimately leading to actin reorganization and degranulation through a series of reactions. The ITSM of the CD244 receptor molecules is recognized by SAP (SH2D1A), which is a cytoplasmic SH2 domain-containing adaptor protein. Tyrosine phosphorylation of the ITSM by SAP leads to the activation of NK cells via a series of reactions.ITAM: Immunoreceptor tyrosine-based activation motif; ITIM: Immunoreceptor tyrosine-based inhibitory motif; ITSM: Immunoreceptor tyrosine-based switch motif; LAT: Linker of activated T cell.
Paper: NK cells: immune cross-talk and therapeutic implications. Anshu Malhotra, et al. Immunotherapy. ;3(10):1143-1166. PMC3230271, Figure 2
Pathway figure: NK cells: immune cross-talk and therapeutic implications
